Type: complex
Organism: Homo sapiens

Targets:
1. [this complex] up-regulates Melanosome_assembly (phenotype) (indirect). PMID 22203680
2. [this complex] up-regulates Platelet_dense_granule_formation (phenotype) (indirect). PMID 12019270
3. [this complex] is a component of AP-3/clathrin vescicle (complex). PMID 23103167

Regulator: AP-3 complex
Identifier: SIGNOR-C247
Members: AP3B1, AP3D1, AP3S1, AP3M1